Organism: Streptococcus equi subsp. zooepidemicus (strain H70)

Member: Elongation factor P, gene efp (SZO_16240), UniProt C0MEL3
  Location: Cytoplasm
  Function: Involved in peptide bond synthesis. Stimulates efficient translation and peptide-bond synthesis on native or reconstituted 70S ribosomes in vitro. Probably functions indirectly by altering the affinity of the ribosome for aminoacyl-tRNA, thus increasing their reactivity as acceptors for peptidyl transferase.
  Evidence for the pathway: by sequence model

Pathway: polypeptide chain elongation (protein biosynthesis) in Streptococcus equi subsp. zooepidemicus (strain H70).
